RARRES3: innate immunity interactions
Curated in InnateDB. Organism: Homo sapiens.

RARRES3 interacts with POLR2F (transcriptional regulation; RARRES3 dna). chromatin immunoprecipitation assay, lymphocyte, Burkitt lymphoma cell line, PMID 23994473